# glgS

Organism: Escherichia coli K-12 MG1655
Source: RegulonDB 14.5
Location: 3191739-3191939, reverse strand
Promoter sequences: the transcription start is the capital letter

Genes in order:
1. glgS (b3049): surface composition regulator

Transcription units:
- glgS, from promoter glgSp1 (sigma38), start -73 from glgS, sequence ttcactaaaaagtgtgatcggggacaatatatttacgcacgttatgtttaaaggcactacActgattggggaatactgaaa; activated by CRP-cyclic-AMP, ppGpp; repressed by carbon storage regulator CsrA; ends at a mapped terminator. Strong evidence, PMID 1324388, 22830299.
- glgS, from promoter glgSp2 (sigma38), start -63 from glgS, sequence agtgtgatcggggacaatatatttacgcacgttatgtttaaaggcactacactgattgggGaatactgaaatcagaaaaag; repressed by carbon storage regulator CsrA; ends at a mapped terminator. Strong evidence, PMID 1324388.
